Rotenone
Cricetulus griseus, Comparative Toxicogenomics Database, MeSH D012402

Interactions in context:
- Rotenone inhibits the reaction [Doxycycline results in increased activity of RORC protein] (PMID 30818834)
